# KQT (TC 1.A.1.15)
Organism: Homo sapiens
Source: UniProt family, subfamily

Members (5):
1. KCNQ1, KCNQ2, KCNQ3, KCNQ4, KCNQ5